A biosynthetic gene cluster
Organism: Streptomyces cyaneus (NCBI taxon 1904)
Biosynthetic class: PKS
Locus: X62518.1
Annotation: completeness unknown, quality questionable.

Genes, in cluster order
- CurD (CAA44378.1)
- CurC (CAA44379.1). predicted role: biosynthetic, additional; domains MannoseP_isomer
- CurA (CAA44380.1): beta-ketoacyl synthase. predicted role: biosynthetic; domain order PKS_KS(Iterative-KS)
- CurB (CAA44381.1). predicted role: biosynthetic; domain order PKS_KS(Trans-AT-KS)
- CurE (CAA44382.1): Acyl Carrier Protein. predicted role: biosynthetic, additional; domain order PP-binding
- CurF (CAA44383.1): cyclase. predicted role: biosynthetic, additional; domain order Polyketide_cyc
- CurG (CAA44384.1). predicted role: biosynthetic, additional

References: PMID 1644304

This cluster makes curamycin (MIBiG BGC0000215).

Compounds
- curamycin: C59H84Cl2O32, 1374.4323 Da; SMILES C[C@@H]1[C@H]([C@@H](C[C@@H](O1)O[C@@H]2[C@H](OC3(C[C@H]2O)O[C@@H]4[C@H](O[C@H](C[C@]4(O3)C)O[C@@H]5[C@H]([C@@H](O[C@@H]([C@@H]5OC)C)O[C@@H]6[C@H](O[C@H]([C@H]([C@H]6O)OC)O[C@H]7[C@@H]([C@H]8[C@H](CO7)O[C@@]9(O8)[C@H]1[C@H]([C@@]([C@H](O9)C)(C(=O)C)O)OCO1)OC(=O)C)COC)O)C)C)O)OC(=O)C1=C(C(=C(C(=C1OC)Cl)O)Cl)C; bioactivity: antibacterial; database ids pubchem:71587265